Fnr regulon
Citrobacter koseri ATCC BAA-895, RegPrecise 3

Biological process: Energy metabolism; Anaerobic metabolism
Effector: Oxygen
Regulator family: CRP
Regulator locus tag: CKO_01409
Regulog: Fnr - Enterobacteriales
Regulator type: Transcription factor
Regulation mode: activator (repressor)
Size: 169 genes in 66 operons
Method: comparative genomics reconstruction; positions are relative to the first gene's start codon

Regulated operons:
Operon cydA-cydB
  Sites: TTGATTTAAATCAA at -347 (score 5.6); TTGATCAATGTCGA at -250 (score 4.1)
  cydA (CKO_02410): Cytochrome d ubiquinol oxidase subunit I (EC 1.10.3.-)
  cydB (CKO_02409): Cytochrome d ubiquinol oxidase subunit II (EC 1.10.3.-)
Operon citA-citB
  Site: TTGATTTATTTCAC at -216 (score 4.1)
  citA (CKO_02540): Anaerobic citrate fermentation two-component regulatory system sensor kinase CitA (EC 2.7.3.-)
  citB (CKO_02539): Anaerobic citrate fermentation two-component regulatory system, response regulator CitB, OmpR family
Operon hmp
  Site: TTGACATACATCAT at -40 (score 4.4)
  hmp (CKO_00235): Nitric oxide dioxygenase (EC 1.14.12.17)
Operon nuoA-nuoB-nuoD-nuoE-nuoF-nuoG-nuoH-nuoI-nuoJ-nuoK-nuoL-nuoM-nuoN
  Site: TCGATGTAAATTAA at -198 (score 4)
  nuoA (CKO_00508): NADH ubiquinone oxidoreductase chain A (EC 1.6.5.3)
  nuoB (CKO_00509): NADH-ubiquinone oxidoreductase chain B (EC 1.6.5.3)
  nuoD (CKO_00510): NADH-ubiquinone oxidoreductase chains C and D (EC 1.6.5.3)
  nuoE (CKO_00511): NADH-ubiquinone oxidoreductase chain E (EC 1.6.5.3)
  nuoF (CKO_00512): NADH-ubiquinone oxidoreductase chain F (EC 1.6.5.3)
  nuoG (CKO_00513): NADH-ubiquinone oxidoreductase chain G (EC 1.6.5.3)
  nuoH (CKO_00514): NADH-ubiquinone oxidoreductase chain H (EC 1.6.5.3)
  nuoI (CKO_00515): NADH-ubiquinone oxidoreductase chain I (EC 1.6.5.3)
  nuoJ (CKO_00516): NADH-ubiquinone oxidoreductase chain J (EC 1.6.5.3)
  nuoK (CKO_00517): NADH-ubiquinone oxidoreductase chain K (EC 1.6.5.3)
  nuoL (CKO_00518): NADH-ubiquinone oxidoreductase chain L (EC 1.6.5.3)
  nuoM (CKO_00519): NADH-ubiquinone oxidoreductase chain M (EC 1.6.5.3)
  nuoN (CKO_00520): NADH-ubiquinone oxidoreductase chain N (EC 1.6.5.3)
Operon nrfA
  Site: TTGATTAAAGACAA at -146 (score 4.7)
  nrfA (CKO_03814): Nitrite reductase, cytochrome c(552)
Operon yhjA
  Site: TTGATACTTATCAA at -73 (score 4.7)
  yhjA (CKO_04957): Cytochrome c551 peroxidase (EC 1.11.1.5)
Operon atpI-atpB-atpE-atpF-atpH
  Site: TTGTTTGAAATCAC at -122 (score 4.2)
  atpI (CKO_00079): ATP synthase protein I
  atpB (CKO_00078): ATP synthase A chain (EC 3.6.3.14)
  atpE (CKO_00077): ATP synthase C chain (EC 3.6.3.14)
  atpF (CKO_00076): ATP synthase B chain (EC 3.6.3.14)
  atpH (CKO_00075): ATP synthase delta chain (EC 3.6.3.14)
Operon aceB-aceA-aceK
  Site: TTTATTGTTATCAA at -162 (score 4.2)
  aceB (CKO_03906): Malate synthase (EC 2.3.3.9)
  aceA (CKO_03905): Isocitrate lyase (EC 4.1.3.1)
  aceK (CKO_03904): Isocitrate dehydrogenase phosphatase (EC 2.7.11.5)/kinase (EC 3.1.3.-)
Operon sdhC-sdhD-sdhA-sdhB
  Site: ATGTGAAAAAACAA at 25 (score 3.6)
  sdhC (CKO_02438): Succinate dehydrogenase cytochrome b-556 subunit
  sdhD (CKO_02437): Succinate dehydrogenase hydrophobic membrane anchor protein
  sdhA (CKO_02436): Succinate dehydrogenase flavoprotein subunit (EC 1.3.99.1)
  sdhB (CKO_02435): Succinate dehydrogenase iron-sulfur protein (EC 1.3.99.1)
Operon narK
  Site: TTGATTTATATCAA at -229 (score 5.5)
  narK (CKO_01299): Nitrate/nitrite antiporter
Operon yfiD
  Sites:  at -176 (score 5.1);  at -123 (score 5.6)
  yfiD (CKO_00205): Stress-induced alternate pyruvate formate-lyase subunit
Operon aceE-aceF
  Site: ATGTTGTAAATCAA at -133 (score 4.6)
  aceE (CKO_03259): Pyruvate dehydrogenase E1 component (EC 1.2.4.1)
  aceF (CKO_03258): Dihydrolipoamide acetyltransferase component of pyruvate dehydrogenase complex (EC 2.3.1.12)
Operon pdhR
  Site: CTGATTTCAATCAA at -116 (score 4.7)
  pdhR (CKO_03260): Pyruvate dehydrogenase complex transcriptional regulator PdhR, GntR family
Operon ackA
  Site: ATGATGTTAATCAT at -92 (score 4.1)
  ackA (CKO_00498): Acetate kinase (EC 2.7.2.1)
Operon glpT-glpQ
  Site: TCGTTTTTTATCAT at -257 (score 3.7)
  glpT (CKO_00537): Glycerol-3-phosphate transporter
  glpQ (CKO_00538): Glycerophosphoryl diester phosphodiesterase, periplasmic (EC 3.1.4.46)
Operon upp-uraA2
  Site: TTGATCCATGTCAA at -103 (score 4.6)
  upp (CKO_00293): Uracil phosphoribosyltransferase (EC 2.4.2.9)
  uraA2 (CKO_00294): Uracil permease
Operon nirB-nirD-nirC-cysG
  Site: TTGATTTACATCAA at -72 (score 5.4)
  nirB (CKO_04789): Nitrite reductase, large subunit (EC 1.7.1.4)
  nirD (CKO_04790): Nitrite reductase, small subunit (EC 1.7.1.4)
  nirC (CKO_04791): Nitrite transporter
  cysG (CKO_04792): Siroheme synthase / Precorrin-2 oxidase (EC 1.3.1.76) / Sirohydrochlorin ferrochelatase (EC 4.99.1.4) / Uroporphyrinogen-III methyltransferase (EC 2.1.1.107)
Operon dcuC
  Site: TTGATTTTAATCAG at -106 (score 4.7)
  dcuC (CKO_02537): C4-dicarboxylate transporter DcuC (TC 2.A.61.1.1)
Operon yfgF
  Site: TTGATATATATCAA at -142 (score 5.4)
  yfgF (CKO_00285): Predicted cytochrome C-type biogenesis protein
Operon citC-citD-citE-citF-citX-citG
  Site: GTGAAATAAATCAA at -184 (score 4.1)
  citC (CKO_02541): [Citrate [pro-3S]-lyase] ligase (EC 6.2.1.22)
  citD (CKO_02542): Citrate lyase gamma chain, acyl carrier protein (EC 4.1.3.6)
  citE (CKO_02543): Citrate lyase beta chain (EC 4.1.3.6)
  citF (CKO_02544): Citrate lyase alpha chain (EC 4.1.3.6)
  citX (CKO_02545): Apo-citrate lyase phosphoribosyl-dephospho-CoA transferase (EC 2.7.7.61)
  citG (CKO_02546): 2-(5-triphosphoribosyl)-3-dephosphocoenzyme-A synthase (EC 2.7.8.25)
Operon ndh
  Site: TTGATGTACATCAA at -163 (score 5.2)
  ndh (CKO_01946): NADH dehydrogenase (EC 1.6.99.3)
Operon pfkA
  Site: CTGACCTGAATCAA at -132 (score 4)
  pfkA (CKO_03085): 6-phosphofructokinase (EC 2.7.1.11)
Operon frdA-frdB-frdC-frdD
  Site: TTAATCAGAATCAA at -151 (score 4)
  frdA (CKO_03678): Succinate dehydrogenase flavoprotein subunit (EC 1.3.99.1)
  frdB (CKO_03679): Succinate dehydrogenase iron-sulfur protein (EC 1.3.99.1)
  frdC (CKO_03680): Fumarate reductase subunit C
  frdD (CKO_03681): Fumarate reductase subunit D
Operon narG-narH-narJ-narI
  Site: TTGATCGTTATCAA at -105 (score 4.7)
  narG (CKO_01301): Respiratory nitrate reductase alpha chain (EC 1.7.99.4)
  narH (CKO_01302): Respiratory nitrate reductase beta chain (EC 1.7.99.4)
  narJ (CKO_01303): Respiratory nitrate reductase delta chain (EC 1.7.99.4)
  narI (CKO_01304): Respiratory nitrate reductase gamma chain (EC 1.7.99.4)
Operon hcp-hcr
  Site: TTGCGCTAAATCAA at -76 (score 4.4)
  hcp (CKO_02206): Hydroxylamine reductase (EC 1.7.-.-)
  hcr (CKO_02207): NADH oxidoreductase hcr (EC 1.-.-.-)
Operon ybiY-ybiW
  Site: TTGACCTGCGTCAA at -70 (score 4.1)
  ybiY (CKO_02286): Pyruvate formate-lyase activating enzyme (EC 1.97.1.4)
  ybiW (CKO_02287): Pyruvate formate-lyase (EC 2.3.1.54)
Operon CKO_03343-caiA-caiB-caiC-caiD-caiE
  Site: TTGTTTTACATTGA at -218 (score 3.7)
  CKO_03343: L-carnitine/gamma-butyrobetaine antiporter
  caiA (CKO_03344): Crotonobetainyl-CoA dehydrogenase (EC 1.3.99.-)
  caiB (CKO_03345): Crotonobetainyl-CoA:carnitine CoA-transferase (EC 2.8.3.-)
  caiC (CKO_03346): Crotonobetaine carnitine-CoA ligase (EC 6.3.2.-)
  caiD (CKO_03347): Carnitine racemase (EC 5.-.-.-) / Carnitinyl-CoA dehydratase (EC 4.2.1.-)
  caiE (CKO_03348): possible synthesis of cofactor for carnitine racemase and dehydratase
Operon ybdN
  Site: TTAATATTGATCAG at -295 (score 3.8)
  ybdN (CKO_02557): Predicted sulfotransferase
Operon focA-pflB
  Site: ATGATCTATATCAA at -116 (score 4.9)
  focA (CKO_02167): Formate efflux transporter (TC 2.A.44 family)
  pflB (CKO_02168): Pyruvate formate-lyase (EC 2.3.1.54)
Operon malP-malQ
  Site: ATGAGGAAGGTCAA at -73 (score 3.7)
  malP (CKO_04838): Maltodextrin phosphorylase (EC 2.4.1.1)
  malQ (CKO_04837): 4-alpha-glucanotransferase (amylomaltase) (EC 2.4.1.25)
Operon nikA-nikB-nikC-nikD-nikE-nikR
  Site: TTGATCCAGAACAC at -228 (score 3.8)
  nikA (CKO_04926): Nickel ABC transporter, periplasmic nickel-binding protein NikA (TC 3.A.1.5.3)
  nikB (CKO_04927): Nickel transport system permease protein NikB (TC 3.A.1.5.3)
  nikC (CKO_04928): Nickel transport system permease protein NikC (TC 3.A.1.5.3)
  nikD (CKO_04929): Nickel transport ATP-binding protein NikD (TC 3.A.1.5.3)
  nikE (CKO_04930): Nickel transport ATP-binding protein NikE (TC 3.A.1.5.3)
  nikR (CKO_04931): Nickel responsive regulator NikR
Operon dmsA
  Site: CTGATTTTTCTCAT at -117 (score 3.6)
  dmsA (CKO_02177): Anaerobic dimethyl sulfoxide reductase chain A (EC 1.8.99.-)
Operon feoA-feoB-feoC
  Site: TTGAGCCATGTCAA at -204 (score 4.1)
  feoA (CKO_04830): Ferrous iron transport protein A
  feoB (CKO_04831): Ferrous iron transport protein B
  feoC (CKO_04832): Ferrous iron-sensisng transcriptional regulator FeoC, FeoC family
Operon moaA-moaB-moaC-moaD-moaE
  Site: CTGATGTATATCAA at -253 (score 4.7)
  moaA (CKO_02345): Molybdenum cofactor biosynthesis protein MoaA
  moaB (CKO_02344): Molybdenum cofactor biosynthesis protein MoaB
  moaC (CKO_02343): Molybdenum cofactor biosynthesis protein MoaC
  moaD (CKO_02342): Molybdenum cofactor biosynthesis protein MoaD
  moaE (CKO_02341): Molybdenum cofactor biosynthesis protein MoaE
Operon aldA
  Site: CCGATGTATATCAA at -3 (score 4.1)
  aldA (CKO_01448): Aldehyde dehydrogenase A (EC 1.2.1.22) / Glycolaldehyde dehydrogenase (EC 1.2.1.21)
Operon ydhY-ydhV-ydhW-ydhX-ydhU-ydhT
  Site: TTGATAACGATCAA at -162 (score 4.7)
  ydhY (CKO_01699): Predicted oxidoreductase, Fe-S subunit
  ydhV (CKO_01698): Predicted oxidoreductase subunit
  ydhW (CKO_01697): Predicted oxidoreductase subunit
  ydhX (CKO_01696): Predicted oxidoreductase, Fe-S subunit
  ydhU (CKO_01695): Predicted oxidoreductase subunit
  ydhT (CKO_01694): Predicted oxidoreductase subunit
Operon uxaC-uxaA
  Site: TTGATCCAACTCAC at -43 (score 3.8)
  uxaC (CKO_04494): Uronate isomerase (EC 5.3.1.12)
  uxaA (CKO_04493): Altronate hydrolase (EC 4.2.1.7)
Operon aer
  Site: GCGATCTAAATCAA at -101 (score 4.2)
  aer (CKO_04485): Aerotaxis sensor receptor
Operon norV-norW
  Site: TTATTTAAAATCAA at -90 (score 4.2)
  norV (CKO_04064): Anaerobic nitric oxide reductase flavorubredoxin
  norW (CKO_04065): Nitric oxide reductase FlRd-NAD(+) reductase (EC 1.18.1.-)
Operon nrdD-CKO_03581-nrdG
  Site: TTGATGCAAATCAC at -235 (score 4.2)
  nrdD (CKO_03580): Ribonucleotide reductase of class III (anaerobic), large subunit (EC 1.17.4.2)
  CKO_03581: hypothetical protein
  nrdG (CKO_03582): Ribonucleotide reductase of class III (anaerobic), activating protein (EC 1.97.1.4)
Operon ysgA
  Site: GTGATTTACATCAC at -133 (score 4.1)
  ysgA (CKO_00172): Predcited carboxymethylenebutenolidase (EC 3.1.1.45)
Operon pstS-pstC-pstA-pstB-phoU
  Site: CTGTTTTTAATCAA at -243 (score 4.4)
  pstS (CKO_00065): Phosphate ABC transporter, periplasmic phosphate-binding protein PstS (TC 3.A.1.7.1)
  pstC (CKO_00064): Phosphate transport system permease protein PstC (TC 3.A.1.7.1)
  pstA (CKO_00063): Phosphate transport system permease protein PstA (TC 3.A.1.7.1)
  pstB (CKO_00062): Phosphate transport ATP-binding protein PstB (TC 3.A.1.7.1)
  phoU (CKO_00061): Phosphate transport system regulatory protein PhoU
Operon gltA
  Site: TTGATTTATGTAAC at -67 (score 3.8)
  gltA (CKO_02439): Citrate synthase (EC 2.3.3.1)
Operon glpA-glpB-glpC
  Site: ATGATAAAAAACGA at -30 (score 3.8)
  glpA (CKO_00536): Anaerobic glycerol-3-phosphate dehydrogenase subunit A (EC 1.1.5.3)
  glpB (CKO_00535): Anaerobic glycerol-3-phosphate dehydrogenase subunit B (EC 1.1.5.3)
  glpC (CKO_00534): Anaerobic glycerol-3-phosphate dehydrogenase subunit C (EC 1.1.5.3)
Operon ompW
  Site: TTAATCTGGATCAA at -117 (score 4.1)
  ompW (CKO_01333): outer membrane protein W; colicin S4 receptor; putative transporter
Operon adhE
  Site: TTGATCTGGATCAC at -238 (score 4.1)
  adhE (CKO_01318): Alcohol dehydrogenase (EC 1.1.1.1); Acetaldehyde dehydrogenase (EC 1.2.1.10)
Operon dcuS-dcuR
  Site: GTGATCCCCATCAG at -199 (score 3.3)
  dcuS (CKO_03745): Fumarate respiration sensor kinase protein DcuS
  dcuR (CKO_03746): Fumarate respiration transcriptional regulator DcuR
Operon yecR
  Site: CTGTTTTCCATCAT at -288 (score 3.7)
  yecR (CKO_01043): putative outer membrane lipoprotein
Operon ycaC
  Site: TTGACCTAAAACAA at -145 (score 4.7)
  ycaC (CKO_02173): Nicotinamidase family protein YcaC
Operon ccmF-ccmG-CKO_00583
  Site: TTTATAAGGATAAA at -19 (score 3.3)
  ccmF (CKO_00581): Cytochrome c heme lyase subunit CcmF
  ccmG (CKO_00582): Cytochrome c-type biogenesis protein CcmG/DsbE, thiol:disulfide oxidoreductase
  CKO_00583: Cytochrome c heme lyase subunit CcmL / Cytochrome c heme lyase subunit CcmH
Operon ccmC-ccmD-ccmE
  Site: TTGACTGGCGACAA at -136 (score 3.6)
  ccmC (CKO_00577): Cytochrome c-type biogenesis protein CcmC, putative heme lyase for CcmE
  ccmD (CKO_00578): Cytochrome c-type biogenesis protein CcmD, interacts with CcmCE
  ccmE (CKO_00579): Cytochrome c-type biogenesis protein CcmE, heme chaperone
Operon CKO_00568-CKO_00569-CKO_00570-CKO_00571-CKO_00572-CKO_00573-ccmA
  Site: TTGCCCGACATCAG at -35 (score 3.4)
  CKO_00568: Periplasmic nitrate reductase component NapD
  CKO_00569: Periplasmic nitrate reductase precursor (EC 1.7.99.4)
  CKO_00570: Ferredoxin-type protein NapG (periplasmic nitrate reductase)
  CKO_00571: Polyferredoxin NapH (periplasmic nitrate reductase)
  CKO_00572: Nitrate reductase cytochrome c550-type subunit
  CKO_00573: Cytochrome c-type protein NapC
  ccmA (CKO_00574): ABC transporter involved in cytochrome c biogenesis, ATPase component CcmA
Operon cyoA-cyoB-cyoC-cyoD-cyoE
  Site: TTGTTGATAATTAA at -267 (score 3.7)
  cyoA (CKO_02729): Cytochrome O ubiquinol oxidase subunit II (EC 1.10.3.-)
  cyoB (CKO_02730): Cytochrome O ubiquinol oxidase subunit I (EC 1.10.3.-)
  cyoC (CKO_02731): Cytochrome O ubiquinol oxidase subunit III (EC 1.10.3.-)
  cyoD (CKO_02732): Cytochrome O ubiquinol oxidase subunit IV (EC 1.10.3.-)
  cyoE (CKO_02733): Heme O synthase, protoheme IX farnesyltransferase (EC 2.5.1.-) COX10-CtaB
Operon dcuA
  Site: TTGTTAAACAACAA at -25 (score 4.4)
  dcuA (CKO_03697): C4-dicarboxylate transporter DcuA
Operon ssuE-ssuA-ssuD-ssuC-ssuB
  Site: TTAATGAAAATCGA at -43 (score 3.7)
  ssuE (CKO_02124): FMN reductase (EC 1.5.1.29)
  ssuA (CKO_02125): Sulfonate ABC transporter, periplasmic sulfonate-binding protein ssuA / Alkanesulfonates-binding protein
  ssuD (CKO_02126): Alkanesulfonate monooxygenase (EC 1.14.14.5)
  ssuC (CKO_02127): Alkanesulfonates transport system permease protein
  ssuB (CKO_02128): Alkanesulfonates ABC transporter ATP-binding protein / Sulfonate ABC transporter, ATP-binding subunit SsuB
Operon pepT
  Site: TTGCTTATTAATAA at -42 (score 3.3)
  pepT (CKO_01926): Tripeptide aminopeptidase (EC 3.4.11.4)
Operon ung
  Sites: TTGATTTAAATCAA at -209 (score 5.6); TTGTTTTACATCAA at -156 (score 5.1)
  ung (CKO_00204): Uracil-DNA glycosylase (EC 3.2.2.27)
Operon gnd
  Site: TTGATTACTATCTA at -337 (score 4)
  gnd (CKO_00756): 6-phosphogluconate dehydrogenase, decarboxylating (EC 1.1.1.44)
Operon dcuA
  Site: TTGTTAAACAACAA at -25 (score 4.4)
  dcuA (CKO_03697): Anaerobic C4-dicarboxylate transporter
Operon soxS
  Site: TCGCTTTACCTCAA at -83 (score 3.8)
  soxS (CKO_03828): AraC-family transcriptional regulator
Operon soxR
  Site: TTGAGGTAAAGCGA at -17 (score 3.4)
  soxR (CKO_03827): redox-sensitive transcriptional activator (MerR-family transcriptional regulator)
Operon CKO_01582-ynfG-ynfH-ynfI
  Site:  at -32 (score 4.3)
  CKO_01582: Anaerobic dimethyl sulfoxide reductase chain A (EC 1.8.99.-)
  ynfG (CKO_01583): Anaerobic dimethyl sulfoxide reductase chain B (EC 1.8.99.-)
  ynfH (CKO_01584): Anaerobic dimethyl sulfoxide reductase chain C (EC 1.8.99.-)
  ynfI (CKO_01585): Putative oxidoreductase component of anaerobic dehydrogenases; Functional role page for Chaperone protein TorD
Operon CKO_01581
  Site: TTGACATGGATTAA at -114 (score 3.7)
  CKO_01581: Anaerobic dimethyl sulfoxide reductase chain A (EC 1.8.99.-)
Operon fnr
  Site: TTGATGTAAAGTAA at -83 (score 3.8)
  fnr (CKO_01409): Fumarate and nitrate reduction regulatory protein
Operon tdcA-tdcB-tdcC-tdcD-tdcE-yhaR-CKO_04512
  Site: TTGACAAAAATCAT at -183 (score 4.2)
  tdcA (CKO_04518): Threonine catabolism transcriptional regulator TdcA, LysR family
  tdcB (CKO_04517): Threonine dehydratase, catabolic (EC 4.3.1.19)
  tdcC (CKO_04516): L-threonine transporter, anaerobically inducible
  tdcD (CKO_04515): Propionate kinase (EC 2.7.2.15) / Acetate kinase (EC 2.7.2.1)
  tdcE (CKO_04514): 2-ketobutyrate formate-lyase (EC 2.3.1.-) / Pyruvate formate-lyase (EC 2.3.1.54)
  yhaR (CKO_04513): Hypothetical protein TdcF in cluster with anaerobic degradation of L-threonine to propionate
  CKO_04512: Predicted L-serine dehydratase (EC 4.3.1.17) TdcG
Operon arcA
  Site: TTGATATATGTCAA at -291 (score 5.1)
  arcA (CKO_03387): Aerobic respiration control protein arcA
